MNXR190329: reaction in the MetaNetX namespace

Reaction: a 1,2-diacyl-sn-glycero-3-phospho-(1D-myo-inositol-3-phosphate) (MNXM1364134) + phosphate (MNXM9) = a 1,2-diacyl-sn-glycero-3-phospho-(1D-myo-inositol-3,5-bisphosphate) (MNXM1364178) + H2O (WATER)
Mass and charge balanced.
Compounds:
- a 1,2-diacyl-sn-glycero-3-phospho-(1D-myo-inositol-3-phosphate) (MNXM1364134; chebi:58088), C11H15O16P2*2, charge -3, SMILES [*]C(=O)OC[C@H](COP(=O)([O-])O[C@@H]1[C@H](O)[C@H](OP(=O)([O-])[O-])[C@@H](O)[C@H](O)[C@H]1O)OC([*])=O
- phosphate (MNXM9; chebi:43474), HO4P, charge -2, SMILES [H]OP(=O)([O-])[O-]
- a 1,2-diacyl-sn-glycero-3-phospho-(1D-myo-inositol-3,5-bisphosphate) (MNXM1364178; chebi:57923), C11H14O19P3*2, charge -5, SMILES [*]C(=O)OC[C@H](COP(=O)([O-])O[C@@H]1[C@H](O)[C@H](OP(=O)([O-])[O-])[C@@H](O)[C@H](OP(=O)([O-])[O-])[C@H]1O)OC([*])=O
- H2O (WATER; mnx:WATER), H2O, charge 0, SMILES [H]O[H]

The same reaction in each source database:
- Rhea 32955: a 1,2-diacyl-sn-glycero-3-phospho-(1D-myo-inositol-3,5-bisphosphate) + H2O = a 1,2-diacyl-sn-glycero-3-phospho-(1D-myo-inositol-3-phosphate) + phosphate
